MNXR153795: diphosphoethanolamine lipid IVa transport via vector periplasm to extracellular

Reaction: 1' 4' bisphosphoethanolamin lipidIVa + Periplasmic lipid A binding protein = 1' 4' bisphosphoethanolamin lipidIVa
Not balanced or not checked.
Compounds:
- 1' 4' bisphosphoethanolamin lipidIVa (MNXM1091613; biggM:14denlipidA)
- Periplasmic lipid A binding protein (MNXM148424; biggM:LptA)
- 1' 4' bisphosphoethanolamin lipidIVa (MNXM1091614; biggM:14denlipidA_LptA)

The same reaction in each source database:
- BiGG 14DENLIPIDAt1ex (diphosphoethanolamine lipid IVa transport via vector periplasm to extracellular): 1' 4' bisphosphoethanolamin lipidIVa C72H138N4O29P4 = Periplasmic lipid A binding protein + 1' 4' bisphosphoethanolamin lipidIVa C72H138N4O29P4
